# Pectobacterium phage endonuclease
KEGG ortholog K27281

Functional classification
* KEGG Orthology (KO) > Not Included in Pathway or Brite > Unclassified: genetic information processing > Viral proteins
